Tolnaftate
Mus musculus, Comparative Toxicogenomics Database, MeSH D014047

Interactions in context:
- Tolnaftate inhibits the reaction [SHH protein results in increased expression of GLI1 mRNA] (PMID 20434536)

Effects on cell and tissue processes:
- Tolnaftate results in decreased positive regulation of smoothened signaling pathway, in Fibroblasts, Cell Line (PMID 20434536)
